Hydroxyl Radical
Gallus gallus, Comparative Toxicogenomics Database, MeSH D017665

Effects on cell and tissue processes:
- [Arsenic Trioxide results in decreased positive regulation of reactive oxygen species metabolic process] which results in decreased metabolism of Hydroxyl Radical, in Heart (PMID 28054265)
- [Arsenic Trioxide affects reactive oxygen species metabolic process] which results in decreased degradation of Hydroxyl Radical, in Spleen (PMID 28454103)
- [Arsenic Trioxide affects reactive oxygen species metabolic process] which results in decreased degradation of Hydroxyl Radical, in Thymus Gland (PMID 28454103)
- [Arsenic Trioxide affects reactive oxygen species metabolic process] which results in decreased degradation of Hydroxyl Radical, in Bursa of Fabricius (PMID 28454103)
- [Arsenic Trioxide affects reactive oxygen species metabolic process] which results in decreased degradation of Hydroxyl Radical, in Muscle, Skeletal (PMID 28755286)
